Protein-N-terminal-L-Arginine (cpd36088) in ModelSEED biochemistry

formula C6H15N4OR, charge 2; SMILES *C(=O)[C@@H]([NH3+])CCC[NH+]=C(N)N

Synonyms: (2S)-5-{[amino(iminio)methyl]amino}-2-ammoniopentanoyl; (2S)-5-{[amino(iminio)methyl]amino}-2-azaniumylpentanoyl; L-arginyl group; L-arginyl group (+2); an N-terminal arginyl-[protein]

MetaCyc Protein-N-terminal-L-Arginine; ChEBI 64719

Formed in:
- Charged-ARG-tRNAs + General-Protein-Substrates <=> ARG-tRNAs + Protein-N-terminal-L-Arginine (rxn40949, EC 2.3.2.8)
Consumed in:
- Charged-LEU-tRNAs + Protein-N-terminal-L-Arginine <=> LEU-tRNAs + L-leucyl-L-arginyl-Protein (rxn40583, EC 2.3.2.6)
- H+ + Charged-PHE-tRNAs + Protein-N-terminal-L-Arginine <=> PHE-tRNAs + L-phenylalanyl-L-arginyl-Protein (rxn42859)